# Creatine kinase B-type (CKB, UniProt P12277)

Organism: Homo sapiens
EC: 2.7.3.2
Copies in the complex: 2

## Function
Reversibly catalyzes the transfer of phosphate between ATP and various phosphogens (e.g. creatine phosphate). Creatine kinase isoenzymes play a central role in energy transduction in tissues with large, fluctuating energy demands, such as skeletal muscle, heart, brain and spermatozoa.

## Reactions catalysed
Adenosine triphosphate + Creatine => Adenosine diphosphate + Phosphocreatine